ARHGDIB: pathway-derived functional interactions
Reactome functional interaction network. Organism: Homo sapiens.

ARHGDIB is acted on by [activation] CASP3.
ARHGDIB is functionally linked, without direction, to [same complex, shared input] CDC42, RAC1, RHOA, RHOG, RHOH.